Disease: Idiopathic hyperCKemia
KEGG disease H02181
Also called: Elevated serum creatine phosphokinase
Category: Inherited metabolic disorder

Persistent elevation of serum creatine kinase (hyperCKemia) in individuals with normal neurological and laboratory examinations has been called idiopathic hyperCKemia. HyperCKemia usually accompanies muscle weakness in patients with myopathies, but it may also be found in subjects with a normal neurological examination. This condition is labeled asymptomatic or isolated hyperCKemia and may be due to subclinical or preclinical neuromuscular disorders, dystrophinopathy carrier state, hypothyroidism, hypoparathyroidism, alcoholism, or intake of statins and other drugs. When the cause is not found, even after extensive investigations, the condition is defined as idiopathic hyperCKemia. Mutations in the human CAV3 gene, leading to reduced expression of caveolin-3, which is the major muscle-specific caveolar protein, may result in hyperCKemia.

[Genes]
  CAV3 (caveolin 3)

[Pathways]
  Endocytosis (hsa04144)
  Focal adhesion (hsa04510)

[Classification]
  Human diseases in ICD-11 classification > 05 Endocrine, nutritional or metabolic diseases > Metabolic disorders > Inborn errors of metabolism > 5C53  Inborn errors of energy metabolism

[Cross-references]
  ICD-11: 5C53.4
  OMIM: 123320

[References]
  Emery AE and Spikesman A. Evidence against the existence of a subclinical form of X-linked Duchenne muscular dystrophy. J Neurol Sci 10:523-33 (1970) PMID:5422556
  Reijneveld JC et al. CAV3 gene mutation analysis in patients with idiopathic hyper-CK-emia. Muscle Nerve 34:656-8 (2006) doi:10.1002/mus.20593
  Capasso M et al. Familial idiopathic hyper-CK-emia: an underrecognized condition. Muscle Nerve 33:760-5 (2006) doi:10.1002/mus.20525
  Carbone I et al. Mutation in the CAV3 gene causes partial caveolin-3 deficiency and hyperCKemia. Neurology 54:1373-6 (2000) doi:10.1212/WNL.54.6.1373
